Reaction: NAD+ + 3-Hydroxy-2,6-dimethyl-5-methylene-heptanoyl-CoA <-> NADH + H+ + 2,6-Dimethyl-5-methylene-3-oxo-heptanoyl-CoA (SABIO-RK)
Pathways: Limonene and pinene degradation
KEGG Reaction: R06413